Target: ZNF106
Organism: Homo sapiens
Identifier: Q9H2Y7
Protein name: Zinc finger protein 106

Regulation collected from pathway and interaction resources:
ATM (Serine-protein kinase ATM) acts on ZNF106 [SPIKE; PMID 17525332]
AR (Androgen receptor) regulates transcription of ZNF106 [HTRIdb; PMID 20610535]
Binding partners, no direction known: APC [SPIKE; PMID 20936779]; SKIL [HPRD, SPIKE; PMID 15231748]; UBE2I [SPIKE; PMID 20936779]; WNK1 [SPIKE; PMID 20936779]

Intercellular roles and location: intracellular